enabled by ECO1 Scer
Organism: Saccharomyces cerevisiae S288C
Type: Gene Ontology causal activity model
Gene products: ECO1

Activities:
1. activity of ECO1 [PMID 35103590]
   is causally upstream of or within establishment of meiotic sister chromatid cohesion [PMID 35103590]